A lipid-related gene of Saccharomyces cerevisiae S288c (LIPID MAPS Proteome Database).

EC Number: 1.3.5.1
Catalytic Activity: Succinate + a quinone = fumarate + a quinol.
Cofactor: Name=FAD; Xref=ChEBI:CHEBI:57692;
Function: Probable minor catalytic subunit of succinate dehydrogenase (SDH) that is involved in complex II of the mitochondrial electron transport chain and is responsible for transferring electrons from succinate to ubiquinone (coenzyme Q). Probably forms a catalytic dimer with SDH2. Electrons flow from succinate to the FAD bound to the catalytic subunit, and sequentially through the iron-sulfur clusters bound to SDH2 and enter the membrane dimer formed by SDH3 and SDH4
Function: Probable minor catalytic subunit of succinate dehydrogenase (SDH) that is involved in complex II of the mitochondrial electron transport chain and is responsible for transferring electrons from succinate to ubiquinone (coenzyme Q). Probably forms a catalytic dimer with SDH2. Electrons flow from succinate to the FAD bound to the catalytic subunit, and sequentially through the iron-sulfur clusters bound to SDH2 and enter the membrane dimer formed by SDH3 and SDH4. {ECO:0000269 PubMed:9730279}.
Pathway: Carbohydrate metabolism; tricarboxylic acid cycle; fumarate from succinate (eukaryal route): step 1/1.
Similarity: Belongs to the FAD-dependent oxidoreductase 2 family. FRD/SDH subfamily
Similarity: Belongs to the FAD-dependent oxidoreductase 2 family. FRD/SDH subfamily. {ECO:0000305}.
Subcellular Location: Mitochondrion inner membrane; Peripheral membrane protein; Matrix side.
Subunit: Component of complex II composed of four subunits: a flavoprotein (FP), an iron-sulfur protein (IP), and a cytochrome b composed of a large and a small subunit
Subunit: Component of complex II composed of four subunits: a flavoprotein (FP), an iron-sulfur protein (IP), and a cytochrome b composed of a large and a small subunit. {ECO:0000250}.
KEGG pathways: Biosynthesis of secondary metabolites; Carbon metabolism; Citrate cycle, second carbon oxidation, 2-oxoglutarate => oxaloacetate; Citrate cycle (TCA cycle); Citrate cycle (TCA cycle, Krebs cycle); Metabolic pathways; Oxidative phosphorylation; Succinate dehydrogenase (ubiquinone)
BioCyc pathways: aerobic respiration (cytochrome c); aerobic respiration (linear view); Y-YEASTTCA cycle, aerobic respiration
Reactome pathways: Citric acid cycle (TCA cycle); Metabolism; Pyruvate metabolism and Citric Acid (TCA) cycle; Respiratory electron transport; Respiratory electron transport, ATP synthesis by chemiosmotic coupling, and heat production by uncoupling proteins.; The citric acid (TCA) cycle and respiratory electron transport
GO function: flavin adenine dinucleotide binding (IEA); succinate dehydrogenase (ubiquinone) activity (IMP)
GO process: cellular respiration (IMP); electron transport chain (IEA); tricarboxylic acid cycle (IEA)
GO component: mitochondrial inner membrane (IEA)
Domains: FAD binding domain; Fumarate reductase/succinate dehydrogenase flavoprotein-like, C-terminal; Fumarate reductase/succinate dehydrogenase, FAD-binding site; Succinate dehydrogenase, flavoprotein subunit; Succinate dehydrogenase/fumarate reductase flavoprotein, catalytic domain; Succinate dehydrogenase/fumarate reductase, flavoprotein subunit

This is YJL045W, succinate dehydrogenase SDH1b (Saccharomyces cerevisiae S288c).